Reaction: dTDP-beta-L-vancosamine (MNXM11465) + devancoaminyl-vancomycin (MNXM1368151) = vancomycin (MNXM1372116) + dTDP (MNXM152) + H(+) (MNXM1)
Mass and charge balanced.

The same reaction in each source database:
- KEGG: dTDP-L-vancosamine + Desvancosaminyl-vancomycin <=> dTDP + Vancomycin
- Rhea: dTDP-beta-L-vancosamine + devancoaminyl-vancomycin = vancomycin + dTDP + H(+)

Names: dTDP-beta-L-vancomycin:desvancosaminyl-vancomycin beta-L-vancosaminetransferase; devancosaminyl-vancomycin vancosaminetransferase
EC numbers: 2.4.1.322 (devancosaminyl-vancomycin vancosaminetransferase)
Source identifiers: KEGG R10833, Rhea 39891
MetaNetX MNXR196391
